Regulon: Fur regulon
Organism: Thermoanaerobacter ethanolicus X514
Source: RegPrecise 3
Regulator type: Transcription factor
Regulation mode: repressor
Size: 12 genes in 5 operons
Method: comparative genomics reconstruction; positions are relative to the first gene's start codon
Biological process: Iron homeostasis
Effector: Iron ion, (Fe2+)
Regulator family: FUR
Regulator locus tag: Teth514_1493
Regulog: Fur - Thermoanaerobacterales

Regulated operons:
Operon fur
  Site: ATTGAAAATGAATATCATA at -56 (score 6.1)
  fur (Teth514_1493): Transcriptional regulator for iron transport and metabolism, Fur family
Operon ftn
  Site: ATGGAAAATTATTTTCAAG at 78 (score 5.4)
  ftn (Teth514_0668): Ferritin, Dps family protein
Operon feoA3-feoA2-feoB2
  Sites: AATGAGAAATATTATCAAT at -128 (score 6.1); TTTGTAATTTATTTTCAAT at -105 (score 5.1)
  feoA3 (Teth514_1138): Ferrous iron transport protein A
  feoA2 (Teth514_1139): Ferrous iron transport protein A
  feoB2 (Teth514_1140): Ferrous iron transport protein B
Operon sufC-sufB-sufD-sufS-sufE
  Site: AATGAAAATAATTATCAAT at -120 (score 6.4)
  sufC (Teth514_2332): Iron-sulfur cluster assembly ATPase protein SufC
  sufB (Teth514_2331): Iron-sulfur cluster assembly protein SufB
  sufD (Teth514_2330): Iron-sulfur cluster assembly protein SufD
  sufS (Teth514_2329): Cysteine desulfurase (EC 2.8.1.7), SufS subfamily
  sufE (Teth514_2328): Putative iron-sulfur cluster assembly scaffold protein for SUF system, SufE2
Operon feoA1-feoB1
  Site: ATTGATAATTATTTTCAAT at -35 (score 6.5)
  feoA1 (Teth514_0187): Ferrous iron transport protein A
  feoB1 (Teth514_0188): Ferrous iron transport protein B
